Geranyl diphosphate biosynthesis in Rattus norvegicus (Rat)

Class: Isoprenoid biosynthesis

Sub-pathway: geranyl diphosphate from dimethylallyl diphosphate and isopentenyl diphosphate
Step 1 of 1: Farnesyl pyrophosphate synthase, gene Fdps, UniProt P05369, EC 2.5.1.10, 2.5.1.1
  isopentenyl diphosphate + dimethylallyl diphosphate = (2E)-geranyl diphosphate + diphosphate [RHEA:22408]
  isopentenyl diphosphate + (2E)-geranyl diphosphate = (2E,6E)-farnesyl diphosphate + diphosphate [RHEA:19361]
  Cofactors: Mg(2+)
  Regulation: Inactivated by interferon-induced RSAD2. This inactivation may result of disruption of lipid rafts at the plasma membrane, and thus have an antiviral effect since many enveloped viruses need lipid rafts to bud efficiently out of the cell (By similarity).
  Location: Cytoplasm
Step 1 of 1: Geranylgeranyl pyrophosphate synthase, gene Ggps1, UniProt Q6F596, EC 2.5.1.-, 2.5.1.1, 2.5.1.29, 2.5.1.10
  isopentenyl diphosphate + dimethylallyl diphosphate = (2E)-geranyl diphosphate + diphosphate [RHEA:22408]
  isopentenyl diphosphate + (2E)-geranyl diphosphate = (2E,6E)-farnesyl diphosphate + diphosphate [RHEA:19361]
  isopentenyl diphosphate + (2E,6E)-farnesyl diphosphate = (2E,6E,10E)-geranylgeranyl diphosphate + diphosphate [RHEA:17653]
  Cofactors: Mg(2+)
  Location: Cytoplasm. Cytoplasm, perinuclear region. Cytoplasm, myofibril, sarcomere, Z line
  Function: Catalyzes the trans-addition of the three molecules of IPP onto DMAPP to form geranylgeranyl pyrophosphate, an important precursor of carotenoids and geranylated proteins.
